Chitin (cpd11683) in ModelSEED biochemistry

formula C8H13NO5R2, charge 0, mass 627.0

Synonyms: Chito-oligosaccharide; Chitobiose; Chitotriitol; [(1->4)-N-acetyl-beta-D-glucosaminyl](n); [(1->4)-N-acetyl-beta-D-glucosaminyl](n+1); [1,4-(N-Acetyl-beta-D-glucosaminyl)]n; [1,4-(N-Acetyl-beta-D-glucosaminyl)]n+1; beta-1,4-Poly-N-acetyl-D-glucosamine

KEGG C00461, G00244, G00549; BiGG chitin, chtn

Formed in:
- UDP-N-acetyl-D-galactosamine <=> UDP + Chitin (rxn09490)
- UDP-N-acetyl-D-galactosamine + Chitin(n-1) <=> UDP + Chitin (rxn13242)
- UDP-N-acetylglucosamine <=> UDP + Chitin (rxn15558, EC 2.4.1.16)
Consumed in:
- H2O [inside] + Chitin [outside] <=> Acetate [inside] + Chitosan [outside] (rxn06151, EC 3.5.1.41)
- H2O + Chitin <=> Acetate + H+ + Chitosan (rxn09401, EC 3.5.1.41)
- H2O + Chitin <=> Acetate + H+ + Chitosan + Chitin(n-1) (rxn13241)
- H2O + Chitin <=> N-Acetyl-D-glucosamine (rxn15578, EC 3.2.1.14)
- H2O + Chitin <=> N-Acetyl-beta-D-glucosamine (rxn15579, EC 3.2.1.14)
- H2O + Chitin <=> H+ + N-Acetyl-D-glucosaminide (rxn15580, EC 3.2.1.14)
- H2O + Chitin <=> 2 N-Acetyl-beta-D-glucosamine (rxn35564, EC 3.2.1.52)
- H2O + Chitin <=> 2 N-Acetyl-D-glucosamine (rxn35581, EC 3.2.1.52)
- H2O + Chitin <=> Chitobiose + [(1->4)-N-acetyl-beta-D-glucosaminyl](n-2) (rxn53001)